Reaction: H(+) [side 1] + ADP [side 1] + Heme [side 2] + phosphate [side 1] = ATP [side 1] + Heme [side 1] + H2O [side 1]
Mass and charge balanced. Transport between compartments.

The same reaction in each source database:
- ModelSEED: H2O [inside] + ATP [inside] + Heme [inside] = ADP [inside] + Phosphate [inside] + Heme [outside] + H+ [inside]

Names: heme-transporting ATPase; 3.6.3.41-RXN.ce; 3.6.3.41-RXN.cp; ATP phosphohydrolase (heme-exporting); protoheme transport via ABC system
EC numbers: 3.6.3.41 (Transferred entry: 7.6.2.5)
Source identifiers: ModelSEED rxn09115, ModelSEED rxn27591
MetaNetX MNXR135941
